Pathway figure: CD47/SIRPA pathway mediates cancer immune escape and immunotherapy
Paper: CD47/SIRPα pathway mediates cancer immune escape and immunotherapy. Xiao Jia, et al. Int J Biol Sci. 2021;17(13):3281-3287. PMC8416724, F1
Automatic matches of the figure's words to Homo sapiens gene names (unchecked): DCSTAMP, PDCD1, RPL17, CD274, MCL1, SIRPA, CD47

Caption: “Don't eat me” and “don't find me” signal. The binding of CD47 to SIRPα on phagocytes inhibits phagocytosis, which functions as “don't eat me” signal, whereas the binding of PD-L1 to PD-1 serves as “don't find me” signal that inhibits T cell killing. APCs: antigen present cells.
